Complex: Neuronal nicotinic acetylcholine receptor complex, alpha2-beta4
Organism: Rattus norvegicus
Complex Portal accession: CPX-183
Also called: ionotropic acetylcholine receptor complex; neuronal nicotinic acetylcholine-gated receptor complex; neuronal nicotinic acetylcholine-gated receptor-channel complex; neuronal acetylcholine receptor; alpha2-beta4; neuronal nicotinic cholinergic receptor complex, alpha2-beta4; neuronal nicotinic acetylcholine-gated cation channel complex; neuronal nicotinic acetylcholine-gated ion channel complex
Assembly: Heteropentamer

A ligand-gated ion channel receptor complex that is sensitive to endogenous achetylcholine and exogenous nicotinic agents. Ligand binding causes a conformational change of the receptor resulting in the formation of a pore that is permeable to Na+ and/or Ca2+ (inward) and K+ (outward) thereby depolarising the neuron. Mediates fast, short-lived synaptic transmission of neurotransmitters. Upregulated by pro-inflammatory cytokines, like TNF-alpha.

Properties: Pentamer with probable stoichiometry of 2:3 or 3:2. The alpha subunit always supplies the ‘plus’-side of the ligand binding interface and determines ligand affinity whilst any subunit can supply the ‘minus’-binding side which determines ligand selectivity. At least two ligand binding sides are present. Each subunit has four transmembrane domains and the transmembrane domains 2 line the channel influencing channel conductance and ion selectivity. Signal sequences guide cotranslational assembly in the ER membrane. Palmitoylation of cysteine residues during assembly influence cell-specific expression on the plasma membrane. N-linked, NH2-terminal glycosylation is required for insertion into the plasma membrane. Phosphorylation of the cytoplasmic loop regulates assembly, expression and function. MW ~290 kD for pentamer.

Gene Ontology: membrane depolarization (GO:0051899); nicotinic acetylcholine-gated receptor-channel complex (GO:0005892); acetylcholine binding (GO:0042166); acetylcholine-gated cation channel activity (GO:0022848)

Components:
1. Chrna2 processed chain (Neuronal acetylcholine receptor subunit alpha-2, UniProt P12389-PRO_0000000343)
2. Chrnb4 processed chain (Neuronal acetylcholine receptor subunit beta-4, UniProt P12392-PRO_0000000391)

Ligands: acetylcholine (CHEBI:15355); nicotine (CHEBI:18723)
ChEMBL targets: CHEMBL1907590
Evidence: biological system reconstruction evidence based on paralogy evidence used in manual assertion (ECO:0005546)
References: PMID 19481063, PMID 22309577, PMID 25460185, PMID 19498417, PMID 19126755, PMID 10353988